Pkd2l1
Organism: Mus musculus
Protein name: Polycystin-2-like protein 1

Ligands in cell-cell communication lists:
1. Pkd1 (Polycystin-1): listed by NicheNet v1; predicted